Celastrol-suppressed VM and angiogenesis in glioma
Celastrol Suppresses Glioma Vasculogenic Mimicry Formation and Angiogenesis by Blocking the PI3K/Akt/mTOR Signaling Pathway. Yingjun Zhu, et al. Front Pharmacol. 2020;11:25. PMC7025498, F11

Proposed mechanism of celastrol-suppressed VM and angiogenesis in glioma.

Automatic matches of the figure's words to Homo sapiens gene names (unchecked): VEGFA, MTOR, CDH5, EPHA2
